ilimaquinone
Homo sapiens, Comparative Toxicogenomics Database, MeSH C467077

Ilimaquinone results in increased cleavage of protein:
- CASP3, CASP8, PARP1 (PMID 24930757)

Ilimaquinone results in increased expression of mRNA:
- DDIT3, TNFRSF10A, TNFRSF10B (PMID 24930757)

Ilimaquinone results in decreased expression of protein:
- BCL2, BCL2L1 (PMID 24930757)

Ilimaquinone results in increased phosphorylation of protein:
- MAPK1, MAPK3 (PMID 24930757)

Ilimaquinone results in increased expression of protein:
- TNFRSF10A, TNFRSF10B (PMID 24930757)

Ilimaquinone results in increased activity of protein:
- PLD2 (PMID 17897952)

Interactions in context:
- ilimaquinone promotes the reaction [TNFSF10 protein results in increased cleavage of CASP3 protein] (PMID 24930757)
- [ilimaquinone results in increased susceptibility to TNFSF10 protein] which results in increased cleavage of CASP3 protein (PMID 24930757)
- 2-(2-amino-3-methoxyphenyl)-4H-1-benzopyran-4-one inhibits the reaction [ilimaquinone results in increased expression of DDIT3 mRNA] (PMID 24930757)
- 4-(4-fluorophenyl)-2-(4-hydroxyphenyl)-5-(4-pyridyl)imidazole inhibits the reaction [ilimaquinone results in increased expression of DDIT3 mRNA] (PMID 24930757)
- Acetylcysteine inhibits the reaction [ilimaquinone results in increased expression of DDIT3 mRNA] (PMID 24930757)
- ilimaquinone promotes the reaction [TNFSF10 protein results in increased cleavage of PARP1 protein] (PMID 24930757)
- [ilimaquinone results in increased susceptibility to TNFSF10 protein] which results in increased cleavage of PARP1 protein (PMID 24930757)
- 1-Butanol inhibits the reaction [ilimaquinone results in increased activity of PLD2 protein] (PMID 17897952)
- 2-(2-amino-3-methoxyphenyl)-4H-1-benzopyran-4-one inhibits the reaction [ilimaquinone results in increased expression of TNFRSF10A mRNA] (PMID 24930757)
- 2-(2-amino-3-methoxyphenyl)-4H-1-benzopyran-4-one inhibits the reaction [ilimaquinone results in increased expression of TNFRSF10A protein] (PMID 24930757)
- 4-(4-fluorophenyl)-2-(4-hydroxyphenyl)-5-(4-pyridyl)imidazole inhibits the reaction [ilimaquinone results in increased expression of TNFRSF10A mRNA] (PMID 24930757)
- 4-(4-fluorophenyl)-2-(4-hydroxyphenyl)-5-(4-pyridyl)imidazole inhibits the reaction [ilimaquinone results in increased expression of TNFRSF10A protein] (PMID 24930757)
- Acetylcysteine inhibits the reaction [ilimaquinone results in increased expression of TNFRSF10A mRNA] (PMID 24930757)
- 2-(2-amino-3-methoxyphenyl)-4H-1-benzopyran-4-one inhibits the reaction [ilimaquinone results in increased expression of TNFRSF10B mRNA] (PMID 24930757)
- 2-(2-amino-3-methoxyphenyl)-4H-1-benzopyran-4-one inhibits the reaction [ilimaquinone results in increased expression of TNFRSF10B protein] (PMID 24930757)
- 4-(4-fluorophenyl)-2-(4-hydroxyphenyl)-5-(4-pyridyl)imidazole inhibits the reaction [ilimaquinone results in increased expression of TNFRSF10B mRNA] (PMID 24930757)
- 4-(4-fluorophenyl)-2-(4-hydroxyphenyl)-5-(4-pyridyl)imidazole inhibits the reaction [ilimaquinone results in increased expression of TNFRSF10B protein] (PMID 24930757)
- Acetylcysteine inhibits the reaction [ilimaquinone results in increased expression of TNFRSF10B mRNA] (PMID 24930757)

Effects on cell and tissue processes:
- MAPK1 protein affects the reaction [ilimaquinone promotes the reaction [TNFSF10 protein results in decreased cell population proliferation]], in HCT116 Cells (PMID 24930757)
- ilimaquinone results in increased reactive oxygen species metabolic process, in HCT116 Cells (PMID 24930757)
